EC 2.4.3.9: lactosylceramide alpha-2,3-sialyltransferase (BRENDA) (part 2 of 2)

Kidani, S.; Kaneoka, H.; Okuzaki, Y.; Asai, S.; Kojima, Y.; Nishijima, K.I.; Iijima, S. Analyses of chicken sialyltransferases related to O-glycosylation (2016), J. Biosci. Bioeng., 122, 379-384.
Organisms: Gallus gallus
Protein: SIAT9 (Q6R3Q5)
Substrates and products: CMP-N-acetylneuraminate + lactosylceramide -> ?; no activity with asialofetuin, Galbeta(1,3)GalNAc and Galbeta(1,3)GlcNAc
Function: metabolism (the enzyme is involved in ganglioside synthesis)
Source tissue: chorioallantoic membrane; egg; foramen magnum (tubular gland cells of the magnum); large intestine; small intestine; spleen
Cloning: expressed in 293FT cells
Names used: beta-galactoside alpha2,3-sialyltransferase 5; GM3 synthetase; ST3Gal 5

Sun, C.Q.; Hubl, U.; Hoefakker, P.; Vasudevamurthy, M.K.; Johnson, K.D. A new assay for determining ganglioside sialyltransferase activities lactosylceramide-2,3-sialyltransferase (SAT I) and monosialylganglioside-2,3-sialyltransferase (SAT IV) (2014), PLoS ONE, 9, e94206.
Organisms: Bos taurus, Ovis aries
Substrates and products: CMP-N-acetylneuraminate + boron dipyrromethene difluoride-lactosylceramide -> CMP + boron dipyrromethene difluoride-ganglioside GM3 [Bos taurus, Ovis aries]
Localisation: Golgi apparatus [Bos taurus, Ovis aries]
Source tissue: heart [Bos taurus, Ovis aries]; kidney [Bos taurus, Ovis aries]; liver (highest activity) [Bos taurus, Ovis aries]; spleen [Bos taurus, Ovis aries]
Names used: GM3 synthase [Bos taurus, Ovis aries]; lactosylceramide-2,3-sialyltransferase [Bos taurus, Ovis aries]; SAT I [Bos taurus, Ovis aries]

Yamanaka, K.; Takahashi, Y.; Azuma, Y.; Hantani, Y. Assay development and screening for the identification of ganglioside GM3 synthase inhibitors (2020), Biochemistry, 59, 1242-1251 .
Organisms: Homo sapiens
Protein: ST3GAL5 (Q9UNP4)
Substrates and products: beta-D-Gal-(1->4)-beta-D-Glc-(1->1)-Cer(d18:1(4E)) + CMP-N-acetyl-beta-neuraminate -> CMP + ganglioside GM3 (d18:1(4E)) + H+
Inhibitors (-): CMP (product inhibition); N-[5-methyl-1-[2-(morpholin-4-yl)ethyl]-2-oxo-2,3-dihydro-1H-indol-3-yl]acetamide (mixed mode of inhibition); [4-[(4-methylbenzene-1-sulfonyl)imino]-1,3,5-triazinan-1-yl]acetic acid (mixed mode of inhibition)
IC50: 0.013 mM for [4-[(4-methylbenzene-1-sulfonyl)imino]-1,3,5-triazinan-1-yl]acetic acid (pH 6.5, 23°C); 0.0156 mM for N-[5-methyl-1-[2-(morpholin-4-yl)ethyl]-2-oxo-2,3-dihydro-1H-indol-3-yl]acetamide (pH 6.5, 23°C); 0.0887 mM for CMP (pH 6.5, 23°C)
Application: analysis (high-throughput scintillation proximity assay to detect GM3S activity to screen GM3S inhibitors. Methods for detecting the activity of GM3S and sialyltransferase ST3Gal3 are established, through direct measurement of the enzyme products using an automatic rapid solid-phase extraction system directly coupled to a mass spectrometer)
Names used: GM3S

BRENDA reference 756666
Organisms: Homo sapiens
Protein: ST3GAL5 (Q9UNP4)
Inhibitors (-): curcumin (downregulates expression of isoform ST3GAL5)
Expression: down-regulated (curcumin downregulates expression of isoform ST3GAL5. The -177 to -83 region, which includes putative binding sites for transcription factors NFY, CREB/ATF, SP1, EGR3, and MZF1, acts as the curcumin-responsive promoter of the ST3Gal V gene)
Source tissue: colon; HCT-116 cell
Names used: ST3Gal5

Shimizu, T.; Nagane, M.; Suzuki, M.; Yamauchi, A.; Kato, K.; Kawashima, N.; Nemoto, Y.; Maruo, T.; Kawakami, Y.; Yamashita, T. Tumor hypoxia regulates ganglioside GM3 synthase, which contributes to oxidative stress resistance in malignant melanoma (2020), Biochim. Biophys. Acta Gen. Subj., 1864, 129723 .
Organisms: Homo sapiens, Mus musculus
Natural substrates and products: CMP-N-acetylneuraminate + beta-D-galactosyl-(1->4)-beta-D-glucosyl-(1<->1)-ceramide -> CMP + alpha-N-acetylneuraminyl-(2->3)-beta-D-galactosyl-(1->4)-beta-D-glucosyl-(1<->1)-ceramide [Mus musculus, Homo sapiens]
Function: malfunction (enzyme deficiency increases cellular resistance to oxidative stress (H2O2) and radiation therapy via upregulation of ERK) [Mus musculus, Homo sapiens]; physiological function (the enzyme has an important role on cellular adaptive response to hypoxia) [Mus musculus, Homo sapiens]
Expression: down-regulated (chemical hypoxia treatment (0.1 mM CoCl2) decreases the expression of the enzyme) [Mus musculus, Homo sapiens]
Source tissue: B16-F10 cell [Mus musculus]; G-361 cell [Homo sapiens]; melanoma cell [Mus musculus, Homo sapiens]
Names used: ganglioside GM3 synthase [Mus musculus, Homo sapiens]; GM3 synthase [Mus musculus, Homo sapiens]; GM3S [Mus musculus, Homo sapiens]; ST3Gal5 [Mus musculus, Homo sapiens]